Hypoxia-inducible factor 1 alpha (HIF-1A) signaling pathway of intestinal inflammation as the target for the action of esculetin
Coumarin Derivatives in Inflammatory Bowel Disease. Luiz C. Di Stasi. Molecules. 2021 Jan;26(2):422. PMC7830946, F10

The hypoxia-inducible factor 1 alpha (HIF-1α) signaling pathway of intestinal inflammation as the target for the action of esculetin.

Candidate Mus musculus genes, from OCR of the figure and alias matching: Mtor, Hif1a, oh, Vhl
